Pathway figure: NLRP3 Inflammasome in Parkinson’s Disease and Therapeutic Considerations
Paper: Role of NLRP3 Inflammasome in Parkinson’s Disease and Therapeutic Considerations. Linh Thi Nhat Nguyen, et al. J Parkinsons Dis. 2022;12(7):2117-2133. PMC9661339, F2
Automatic matches of the figure's words to Homo sapiens gene names (unchecked): CD36, TLR2, TLR4, NEK7, NLRP3

Caption: Proposed NLRP3 priming and activation pathway in PD. Priming: (1) The first signals associated with the priming process may be caused by PAMPs/DAMPs or pathologic αSyn binding to TLRs, followed by (2) activation of downstream NF-κB transcription. This induces the upregulation of (3) NLRP3 and (3) pro-IL-1β/pro-IL-18 transcription in the cell. Activation: The second signal corresponding to the activation process may come from (1) the novel TLR5/ion flux in association with the P2X7 receptor/lysosome/mitochondrial dysfunction. These events induced (2) K+ efflux in addition to Na+/Ca+ influx, cathepsin B release, or mtROS/mtDNA production in the cell. When this process is completed, (3) NLRP3’s full structure will be recruited, releasing (4) caspase-1 and maturing (4) IL-1β/IL-18. Active caspase-1 now cleaves GSDMD (5) and forms gasdermin pores on the cell membrane, inducing programmed cell death known as (6) pyroptosis. Another novel pathway involves the facilitation of Fyn kinase, which allows (1) pathologic αSyn to directly prime and activate NLRP3 via the CD36 receptor and TLR2, as well as (2) mtROS secretion. PAMPs/DAMPs, pathogen/damage-associated molecular pattern; TLRs, toll-like receptors; NF-κB, nuclear factor kappa B; CD36, cluster of differentiation 36; P2X7, P2X purinoceptor 7; NEK7, NIMA-related kinase 7; NLRP3, NOD-like receptor family-pyrin domain-containing 3; mtROS, mitochondrial reactive oxygen species; mtDNA, mitochondrial DNA; ASC, apoptosis-associated speck-like protein containing a CARD; GSDMD, gasdermin D. The graph was created using Biorender.com.
